A human disease entry

## Genes
  FMO3 (flavin containing dimethylaniline monoxygenase 3)

## Pathways
  Drug metabolism - cytochrome P450 (hsa00982)

Name of this disease: Trimethylaminuria
KEGG disease H01234
Also called: Fish-odor syndrome
Category: Inherited metabolic disorder

Trimethylaminuria (TMAU), also known as fish odour syndrome, is a metabolic disorder. TMAU usually presents with a body odour resembling that of rotten or decaying fish, the result of excess excretion of trimethylamine (TMA) in the breath, sweat, urine, and reproductive fluids. Primary TMAU is most often caused by a functional defect of flavin mono-oxygenase 3 (FMO3), and the genetic disorder is inherited in an autosomal recessive manner as a consequence of mutations in the FMO3 gene. Secondary TMAU has been described in patients with severe liver disease (which is the major site of activity of the FMO3 enzyme) and chronic renal disease (as a consequence of bacterial overgrowth in the gut), and in patients treated with large doses of betaine or possibly L-carnitine. In addition, transient TMAU has been reported in a preterm infant who was fed with choline-rich food supplements and has been reported in some women just at the onset of menstruation.

## Classification
  Human diseases in ICD-11 classification > 05 Endocrine, nutritional or metabolic diseases > Metabolic disorders > Inborn errors of metabolism > 5C50  Inborn errors of amino acid or other organic acid metabolism

## Cross-references
  ICD-11: 5C50.G
  MeSH: C536561
  OMIM: 602079

## References
  Christodoulou J. Trimethylaminuria: an under-recognised and socially debilitating metabolic disorder. J Paediatr Child Health 48:E153-5 (2012) PMID:21276117 [description, gene]
  Shephard EA et al. Clinical utility gene card for: trimethylaminuria. Eur J Hum Genet 20:ejhg2011214 (2012) PMID:22126753 [description, gene]
  Fraser-Andrews EA et al. Fish odour syndrome with features of both primary and secondary trimethylaminuria. Clin Exp Dermatol 28:203-5 (2003) doi:10.1046/j.1365-2230.2003.01230.x
